Reaction: Pe hs 18 1 20 4 + L-serine = Ps hs 18 1 20 4 + ethanolamine
Not balanced or not checked.
Compounds:
- Pe hs 18 1 20 4 (MNXM148413; biggM:pe_hs_18_1_20_4)
- L-serine (MNXM737787; chebi:33384), C3H7NO3, charge 0, SMILES [NH3+][C@@H](CO)C(=O)[O-]
- Ps hs 18 1 20 4 (MNXM148488; biggM:ps_hs_18_1_20_4)
- ethanolamine (MNXM218; chebi:57603), C2H8NO, charge 1, SMILES [NH3+]CCO

The same reaction in each source database:
- BiGG: Ethanolamine + Ps hs 18 1 20 4[c] = L-Serine + Pe hs 18 1 20 4[c]

Names: PSSA2 hs 18 1 20 4

Source identifiers: BiGG PSSA2_hs_18_1_20_4
MetaNetX MNXR103303
